Organism: Homo sapiens
Source: CORUM
Cell line: HEK293 cells; astrocytoma 1321N1 cells
Purification: coimmunoprecipitation; fluorescent resonance energy transfer
Reference: PMID 25713410

Subunits (2):
- BDKRB2 (bradykinin receptor B2): B2 bradykinin receptor
- P2RY2 (purinergic receptor P2Y2): P2Y purinoceptor 2

Complex: BDKRB2-P2RY2 complex
Functions: G protein-coupled receptor signaling pathway; phospholipase C-activating G protein-coupled receptor signaling pathway; G protein-coupled purinergic nucleotide receptor signaling pathway; calcium ion homeostasis
Disease: Two G-protein-coupled receptors (GPCRs) that couple with G(alpha)q/11, B2 bradykinin (BK) receptor (B2R) and ATP/UTP receptor P2Y2 (P2Y2R), are ubiquitously expressed and responsible for vascular tone, inflammation, and pain (PMID: 25713410).
